A human gene variant entry

Variations
  mutations; OmimVar: 133430

Networks
  KISS1-GnRH-LH/FSH-E2 signaling (nt06323)

Diseases
  Estrogen resistance syndrome (H02061)

Drugs that target it
  Elacestrant (DG03078): D11672<US>

This variant is ESR1 mutations.
KEGG variant 2099v2, Homo sapiens
Type: Loss of function
Gene: ESR1  estrogen receptor 1

References
  Smith EP et al. Estrogen resistance caused by a mutation in the estrogen-receptor gene in a man. N Engl J Med 331:1056-61 (1994) PMID:8090165
  Quaynor SD et al. Delayed puberty and estrogen resistance in a woman with estrogen receptor alpha variant. N Engl J Med 369:164-71 (2013) doi:10.1056/NEJMoa1303611
  Bernard V et al. Familial Multiplicity of Estrogen Insensitivity Associated With a Loss-of-Function ESR1 Mutation. J Clin Endocrinol Metab 102:93-99 (2017) doi:10.1210/jc.2016-2749
